Candidate Homo sapiens genes, from OCR of the figure and alias matching: TBK1, IRF3, MAVS

Caption: RIG-I-mediated innate immune response to RNA virus infection. (a) Innate immune pathways activated in response to RNA viral genome. (b) IFN response. (c) Canonical NFκB pathway.
Paper: RIOK3 and Its Alternatively Spliced Isoform Have Disparate Roles in the Innate Immune Response to Rift Valley Fever Virus (MP12) Infection. Thomas C. Bisom, et al. Viruses. 2022 Sep;14(9):2064. PMC9502082, F1
Pathway figure: RIOK3 and Its Alternatively Spliced Isoform Have Disparate Roles in the Innate Immune Response to Rift Valley Fever Virus (MP12) Infection
